Organism: Saccharomyces cerevisiae S288C
Location: Membrane; Multi-pass membrane protein
General function: Involved in transmembrane transporter activity
Specific function: High-affinity glucose transporter. Is only indispensable for growth on low glucose-containing media, because S.cerevisiae possesses other sugar transporters

Metabolites:
D-Glucose; D-Fructose; hydron; D-Mannose

Gene Ontology:
Component: intrinsic to membrane; integral to membrane; cell part; membrane; membrane part
Function: transporter activity; transmembrane transporter activity; substrate-specific transmembrane transporter activity
Process: transmembrane transport; establishment of localization; transport

References:
PMID 2233722, PMID 9169872, PMID 11875433, PMID 16847258, PMID 17330950, PMID 18407956

Protein: High-affinity glucose transporter HXT2 (HXT2, YMR011W, UniProt P23585)